Organism: Homo sapiens

Steps (the source gives no order; links and order are inferred where one step's product is used by another):

Reaction 1
PLD1-2 {inactive} → PLD1-2 {active}
Catalyst: Arf6/GTP {active}
Where:
  PLD1-2 {inactive} = any of PLD2, PLD1
  PLD1-2 {active} = any of PLD2, PLD1
  Arf6/GTP {active} = complex of Arf6, GTP
References, PMID: 12379803, 16280360, 10589680, 12388770, 12509462, 17353194
Leads to: step 2

Reaction 2
Phosphatidylcholine → Choline + Phosphatidic acid
Catalyst: PLD1-2 {active}
References, PMID: 12388770, 17353194
Leads to: step 3

Reaction 3: Transport with reaction
PIP5K1A {inactive} [cytoplasm] → PIP5K1A {active} [plasma membrane]
Catalyst: Phosphatidic acid | Arf6/GTP {active} [plasma membrane]
References, PMID: 10589680, 12388770, 17353194, 14565977
Leads to: regulation of axonogenesis, ruffle organization

Reaction 4: Transport
GM1 → GM1 [plasma membrane]
Catalyst: Arf6/GTP {active}
Positive regulators: the process fibronectin binding
References, PMID: 18026091
Leads to: step 5

Reaction 5: Transport
RAC1/GTP {active, form 1} [cytoplasm] → RAC1/GTP {active, form 1} [plasma membrane]
Catalyst: GM1 [plasma membrane]
Where:
  RAC1/GTP {active, form 1} = complex of Rac1, GTP
References, PMID: 14764880
Leads to: lamellipodium assembly

Reaction 6
Erk1-2 → Erk1-2-active (MAPK3) {active}
Catalyst: Arf6/GTP {active}
Where:
  Erk1-2 = any of Erk1 (MAPK3), Erk2 (MAPK1)
  Erk1-2-active (MAPK3) {active} = any of Erk1 (MAPK3) {active, O-phospho-L-threonine at 201, O4'-phospho-L-tyrosine at 203}, Erk2 (MAPK1) {active, O-phospho-L-threonine at 182, O4'-phospho-L-tyrosine at 184}
References, PMID: 16452216, 17363898, 15210957
Leads to: step 7, Tumor Cell Invasion

Reaction 7: Gene expression
Product: uPAR (PLAUR)
Positive regulators: Erk1-2-active (MAPK3) {active}
References, PMID: 17363898
Leads to: step 8

Reaction 8
Inputs: uPAR (PLAUR)

Reaction 9: Transport
KALRN [cytoplasm] → KALRN [plasma membrane]
Catalyst: ARF6/GDP {inactive, form 1}
Where:
  ARF6/GDP {inactive, form 1} = complex of Arf6, GDP
References, PMID: 17640372
Leads to: step 10

Reaction 10
RAC1/GDP {inactive, form 1} + GTP → RAC1/GTP {active, form 1} [plasma membrane] + GDP
Catalyst: KALRN [plasma membrane] | Arf6/GTP {active} [plasma membrane]
Where:
  RAC1/GDP {inactive, form 1} = complex of Rac1, GDP
References, PMID: 17640372
Leads to: lamellipodium assembly

Reaction 11: Complex assembly
Arf6/GTP {active} + Tiam1 {active} + NME1 [cytoplasm] → ARF6/GTP/NME1/Tiam1 {form 1} [basolateral plasma membrane]
Where:
  ARF6/GTP/NME1/Tiam1 {form 1} = complex of Arf6, GTP, NME1, Tiam1 {inactive}
References, PMID: 12447393
Leads to: step 12, step 13

Reaction 12
RAC1/GDP {inactive, form 1} [basolateral plasma membrane] + GTP → GDP + RAC1/GTP {active, form 1} [basolateral plasma membrane]
Inhibited by: ARF6/GTP/NME1/Tiam1 {form 1} [basolateral plasma membrane]
References, PMID: 12447393, 7753201

Reaction 13: Complex assembly
Inputs: ARF6/GTP/NME1/Tiam1 {form 1}
Location: basolateral plasma membrane
References, PMID: 12447393

Reaction 14
GTP + ARF1/GDP {inactive} [plasma membrane] → GDP + ARF1/GTP {active} [plasma membrane]
Catalyst: Arf6/GTP {active} [plasma membrane]
Where:
  ARF1/GDP {inactive} = complex of ARF1, GDP
  ARF1/GTP {active} = complex of ARF1, GTP
References, PMID: 17409355
Leads to: step 15

Reaction 15: Complex assembly
Inputs: ARF1/GTP {active}
Location: plasma membrane

Reaction 16
RhoA/GTP {active} + GDP → RhoA/GDP {inactive} + GTP
Catalyst: Arf6/GTP {active}
Where:
  RhoA/GTP {active} = complex of GTP, RHOA
  RhoA/GDP {inactive} = complex of GDP, RHOA
References, PMID: 10779358
Leads to: actin filament bundle formation

Reaction 17: Transport
RAC1/GDP {inactive, form 1} [cytoplasm] → RAC1/GDP {inactive, form 1} [plasma membrane]
Catalyst: Arf6/GTP {active} [plasma membrane]
Positive regulators: the process epithelial cell
References, PMID: 17363898

Reaction 18: Complex assembly
RAB11FIP3/RAB11A + Arf6/GTP {active} → ARF6/GTP/RAB11FIP3/RAB11A [cleavage furrow]
Where:
  RAB11FIP3/RAB11A = complex of RAB11A, RAB11FIP3
  ARF6/GTP/RAB11FIP3/RAB11A = complex of Arf6, RAB11A, GTP, RAB11FIP3
References, PMID: 17628206, 16181626, 15601896

Reaction 19: Complex assembly
Inputs: Arf6/GTP {active}

Participating genes (15): ARF1, ARF6, KALRN, MAPK1, MAPK3, NME1, PIP5K1A, PLAUR, PLD1, PLD2, RAB11A, RAB11FIP3, RAC1, RHOA, TIAM1

Pathway: Arf6 downstream pathway
NCI-Nature Pathway Interaction Database arf6downstreampathway

Outcomes:
- lamellipodium assembly: positive regulators: RAC1/GTP {active, form 1}
- substrate adhesion-dependent cell spreading: positive regulators: Arf6/GTP {active}
- ruffle organization: positive regulators: PIP5K1A {active}
- Tumor Cell Invasion: positive regulators: Erk1-2-active (MAPK3) {active}
- cortical actin cytoskeleton organization: positive regulators: Arf6/GTP {active}
- cortical actin cytoskeleton organization: positive regulators: RAC1/GTP {active, form 1}
- liver development: positive regulators: Arf6/GTP {active}
- regulation of axonogenesis: inhibited by: PIP5K1A {active}
- myoblast fusion: inhibited by: ARF6/GDP {inactive, form 1}
- regulation of epithelial cell migration: positive regulators: Arf6/GTP {active}
- actin filament bundle formation: inhibited by: RhoA/GDP {inactive}